Subunit: HAS2
Organism: Homo sapiens

Complexes listed under this subunit:
- HAS2 hyaluronan biosynthesis complex: HAS2 x2 [ComplexPortal; PMID 14755292, 25795779, 20507985, 26474840]